KAN regulon
Arabidopsis thaliana, ATRM (Arabidopsis Transcriptional Regulatory Map)

Regulator gene: AT5G16560, Homeodomain-like superfamily protein

Repressed targets (2):
- AS2 (AT1G65620), Lateral organ boundaries (LOB) domain family protein: PMID 18849474, 19891706
- PIN1 (AT1G73590), Auxin efflux carrier family protein: PMID 20179097, 17307928
